repressor-LexA (cpd28538) in ModelSEED biochemistry

Synonyms: repressor LexA

MetaCyc repressor-LexA

Consumed in:
- repressor-LexA <=> Cleaved-Repressor-LexA (rxn18114, EC 3.4.21.88)
- H2O + repressor-LexA <=> Cleaved-Repressor-LexA (rxn48339, EC 3.4.21.88)